Automatic matches of the figure's words to Homo sapiens gene names (unchecked): TNFRSF1A, IKBKB, CHUK, CFLAR, SERPINB2, IKBKG, TNF, NFKBIA, TBK1

Caption: Schematic model illustrating the signaling pathway through which TBK1 inhibits TNF-α–induced apoptosis (red arrows) and the parallel pathway involving IKK-mediated NF-κB activation (black arrows). Engagement of TNFR1 triggers proapoptotic and survival signals through assembly of distinct multiprotein signaling platforms (DISK complexes). Heterodimeric cFLIP:caspase-8 complexes recruited to the DISK prevent cell death unless cFLIP is inactivated or degraded, allowing caspase-8 to induce apoptosis. The survival response is mediated through activation of TBK1 and IKK, both of which are required for NF-κB activation. Although TBK1 is dispensable for IκB phosphorylation and NF-κB–mediated induction of most antiapoptotic genes (i.e., TBK1-independent genes), it regulates the activation of Pai-2 and Tg2 (i.e., TBK1-dependent genes), whose expression requires RelA/p65 phosphorylation. Cytosolic PAI-2 associates with TG2, preventing its degradation. Calcium (Ca2+)-activated TG2 accumulates in the cytosol and cross-links procaspase-3 into inactive dimers that are degraded. This process inhibits apoptosis by depleting the pool of procaspase-3 available for activation by caspase-8.
Paper: TANK-binding kinase 1 (TBK1) controls cell survival through PAI-2/serpinB2 and transglutaminase 2. Mireille Delhase, et al. Proc Natl Acad Sci U S A. 2012 Jan 24;109(4):E177-E186. PMC3268290, F1
Pathway figure: Schematic model illustrating the signaling pathway through which TBK1 inhibits TNFA–induced apoptosis (red arrows) and the parallel pathway involving IKK-mediated NFKB activation (black arrows)
